trans-pent-2-enoyl-coa (cpd16640) in ModelSEED biochemistry

Formed in:
- FAD + Pentanoyl-CoA <=> FADH2 + trans-pent-2-enoyl-coa (rxn12286)
Consumed in:
- H2O + trans-pent-2-enoyl-coa <=> 3-hydroxypentanoyl-coa (rxn12283)